# 3-amino-5-hydroxybenzoate:[acyl carrier protein] ligase (AMP-forming)
KEGG reaction R12789

Equation:
ATP + 3-Amino-5-hydroxybenzoate + Acyl-carrier protein <=> 3-Amino-5-hydroxybenzoyl-[acyl-carrier protein] + AMP + Diphosphate

Compounds:
- ATP (C00002, C10H16N5O13P3)
- Diphosphate (C00013, H4P2O7)
- AMP (C00020, C10H14N5O7P)
- Acyl-carrier protein (C00229, HSR)
- 3-Amino-5-hydroxybenzoate (C12107, C7H7NO3)
- 3-Amino-5-hydroxybenzoyl-[acyl-carrier protein] (C22389, C7H6NO2SR)

Enzymes:
- 3-amino-5-hydroxybenzoate---[acyl-carrier protein] ligase (EC 6.2.1.74)

Cross-references:
- RHEA: 62507
